Organism: Pectobacterium atrosepticum (strain SCRI 1043 / ATCC BAA-672) (Erwinia carotovora subsp. atroseptica)

Member: Glucans biosynthesis protein G, gene mdoG (ECA1777), UniProt Q6D6A8
  Location: Periplasm
  Function: Involved in the biosynthesis of osmoregulated periplasmic glucans (OPGs).
  Evidence for the pathway: by sequence model
Member: Glucans biosynthesis glucosyltransferase H, gene mdoH (ECA1778), UniProt Q6D6A7, EC 2.4.1.-
  Location: Cell inner membrane; Multi-pass membrane protein
  Function: Involved in the biosynthesis of osmoregulated periplasmic glucans (OPGs).
  Evidence for the pathway: by sequence model

Pathway: osmoregulated periplasmic glucan (OPG) biosynthesis (glycan metabolism) in Pectobacterium atrosepticum (strain SCRI 1043 / ATCC BAA-672) (Erwinia carotovora subsp. atroseptica).
